A mathematical model

Compartments: default_compartment (size 1e-18); geometry (size 1e-12)

Species
- PKC_minus_active_slash_PKC_minus_act_minus_raf_slash_PKC_minus_act_minus_raf_cplx [geometry]: initial 0
- PKC_minus_active_slash_PKC_minus_inact_minus_GAP_slash_PKC_minus_inact_minus_GAP_cplx [geometry]: initial 0
- PKC_minus_active_slash_PKC_minus_act_minus_GEF_slash_PKC_minus_act_minus_GEF_cplx [geometry]: initial 0
- MAPK_star_ [geometry]: initial 0
- MAPK_star__slash_MAPK_star__minus_feedback_slash_MAPK_star__minus_feedback_cplx [geometry]: initial 0
- MAPK_star__slash_phosph_Sos_slash_phosph_Sos_cplx [geometry]: initial 0
- MAPK_slash_craf_minus_1 [geometry]: initial 0.2
- MAPK_slash_craf_minus_1_star_ [geometry]: initial 0
- MAPK_slash_MAPKK [geometry]: initial 0.18
- MAPK_slash_MAPK [geometry]: initial 0.36
- MAPK_slash_craf_minus_1_star__star_ [geometry]: initial 0
- MAPK_slash_MAPK_minus_tyr [geometry]: initial 0
- MAPK_slash_MAPKK_star_ [geometry]: initial 0
- MAPK_slash_MAPKK_star__slash_MAPKKtyr_slash_MAPKKtyr_cplx [geometry]: initial 0
- MAPK_slash_MAPKK_star__slash_MAPKKthr_slash_MAPKKthr_cplx [geometry]: initial 0
- MAPK_slash_MAPKK_minus_ser [geometry]: initial 0
- MAPK_slash_Raf_minus_GTP_minus_Ras_star_ [geometry]: initial 0
- MAPK_slash_Raf_minus_GTP_minus_Ras_star__slash_Raf_minus_GTP_minus_Ras_star__dot_1_slash_Raf_minus_GTP_minus_Ras_star__dot_1_cplx [geometry]: initial 0
- MAPK_slash_Raf_minus_GTP_minus_Ras_star__slash_Raf_minus_GTP_minus_Ras_star__dot_2_slash_Raf_minus_GTP_minus_Ras_star__dot_2_cplx [geometry]: initial 0
- MKP_minus_1 [geometry]: initial 0.0024
- MKP_minus_1_slash_MKP1_minus_tyr_minus_deph_slash_MKP1_minus_tyr_minus_deph_cplx [geometry]: initial 0
- MKP_minus_1_slash_MKP1_minus_thr_minus_deph_slash_MKP1_minus_thr_minus_deph_cplx [geometry]: initial 0
- PPhosphatase2A [geometry]: initial 0.224
- PPhosphatase2A_slash_craf_minus_deph_slash_craf_minus_deph_cplx [geometry]: initial 0
- PPhosphatase2A_slash_MAPKK_minus_deph_slash_MAPKK_minus_deph_cplx [geometry]: initial 0
- PPhosphatase2A_slash_MAPKK_minus_deph_minus_ser_slash_MAPKK_minus_deph_minus_ser_cplx [geometry]: initial 0
- PPhosphatase2A_slash_craf_star__star__minus_deph_slash_craf_star__star__minus_deph_cplx [geometry]: initial 0
- Ras_slash_GEF_minus_Gprot_minus_bg [geometry]: initial 0
- Ras_slash_GEF_minus_Gprot_minus_bg_slash_GEF_minus_bg_act_minus_ras_slash_GEF_minus_bg_act_minus_ras_cplx [geometry]: initial 0
- Ras_slash_inact_minus_GEF [geometry]: initial 0.1
- Ras_slash_GEF_star_ [geometry]: initial 0
- Ras_slash_GEF_star__slash_GEF_star__minus_act_minus_ras_slash_GEF_star__minus_act_minus_ras_cplx [geometry]: initial 0
- Ras_slash_GTP_minus_Ras [geometry]: initial 0
- Ras_slash_GDP_minus_Ras [geometry]: initial 0.2
- Ras_slash_GAP_star_ [geometry]: initial 0
- Ras_slash_GAP [geometry]: initial 0.002
- Ras_slash_GAP_slash_GAP_minus_inact_minus_ras_slash_GAP_minus_inact_minus_ras_cplx [geometry]: initial 0
- Ras_slash_inact_minus_GEF_star_ [geometry]: initial 0
- Ras_slash_CaM_minus_GEF [geometry]: initial 0
- Ras_slash_CaM_minus_GEF_slash_CaM_minus_GEF_minus_act_minus_ras_slash_CaM_minus_GEF_minus_act_minus_ras_cplx [geometry]: initial 0
- PKA_minus_active_slash_PKA_minus_phosph_minus_GEF_slash_PKA_minus_phosph_minus_GEF_cplx [geometry]: initial 0
- Shc_star__dot_Sos_dot_Grb2 [geometry]: initial 0
- Shc_star__dot_Sos_dot_Grb2_slash_Sos_dot_Ras_GEF_slash_Sos_dot_Ras_GEF_cplx [geometry]: initial 0
- EGFR_slash_EGFR [geometry]: initial 0.166667
- EGFR_slash_L_dot_EGFR [geometry]: initial 0
- EGFR_slash_L_dot_EGFR_slash_phosph_Shc_slash_phosph_Shc_cplx [geometry]: initial 0
- EGFR_slash_SHC [geometry]: initial 0.5
- EGFR_slash_SHC_star_ [geometry]: initial 0
- EGFR_slash_Internal_L_dot_EGFR [geometry]: initial 0
- Sos_slash_Sos_star__dot_Grb2 [geometry]: initial 0
- Sos_slash_Grb2 [geometry]: initial 1
- Sos_slash_Sos_dot_Grb2 [geometry]: initial 0
- Sos_slash_Sos_star_ [geometry]: initial 0
- Sos_slash_Sos [geometry]: initial 0.1
- PKC_minus_active [geometry]: initial 0.09; fixed
- BetaGamma [geometry]: initial 0.0094; fixed. These exist in a nebulous sense in this model, basically only to balance the conservation equations. The details of their reassociation with G-GDP are not modeled Resting level =0.0094, stim level =.0236 from all42.g ish.
- PKA_minus_active [geometry]: initial 0.015; fixed
- CaM_minus_Ca4 [geometry]: initial 0; fixed. Resting level is ~1e-5 uM, small enough to ignore.
- EGFR_slash_EGF [geometry]: initial 0; fixed

Reactions
1. Ras_minus_act_minus_craf: MAPK_slash_craf_minus_1_star_ [geometry] + Ras_slash_GTP_minus_Ras [geometry] <=> MAPK_slash_Raf_minus_GTP_minus_Ras_star_ [geometry]
   rate = kf * MAPK_slash_craf_minus_1_star_ * Ras_slash_GTP_minus_Ras - kb * MAPK_slash_Raf_minus_GTP_minus_Ras_star_
   with kf = 2.4e-11 litre^2 10^-6 mole^-1 second^-1, kb = 5e-13 litre second^-1
   Assume the binding is fast and limited only by the amount of Ras* available. So kf=kb/[craf-1] If kb is 1/sec, then kf = 1/0.2 uM = 1/(0.2 * 6e5) = 8.3e-6 Later: Raise it by 10 X to 4e-5 From Hallberg et al JBC 269:6 3913-3916 1994, 3% of cellular Raf is complexed with Ras. So we raise kb 4x to 4 This step needed to memb-anchor and activate Raf: Leevers et al Nature 369 411-414 (I don\'t....
2. Ras_slash_bg_minus_act_minus_GEF: BetaGamma [geometry] + Ras_slash_inact_minus_GEF [geometry] <=> Ras_slash_GEF_minus_Gprot_minus_bg [geometry]
   rate = kf * BetaGamma * Ras_slash_inact_minus_GEF - kb * Ras_slash_GEF_minus_Gprot_minus_bg
   with kf = 6e-12 litre^2 10^-6 mole^-1 second^-1, kb = 1e-12 litre second^-1
   SoS/GEF is present at 50 nM ie 3e4/cell. BetaGamma maxes out at 9e4. Assume we have 1/3 of the GEF active when the BetaGamma is 1.5e4. so 1e4 * kb = 2e4 * 1.5e4 * kf, so kf/kb = 3e-5. The rate of this equil should be reasonably fast, say 1/sec
3. Ras_slash_dephosph_minus_GEF: Ras_slash_GEF_star_ [geometry] <=> Ras_slash_inact_minus_GEF [geometry]
   rate = kf * Ras_slash_GEF_star_ - kb * Ras_slash_inact_minus_GEF
   with kf = 1e-12 litre second^-1, kb = 0 litre second^-1
4. Ras_slash_Ras_minus_intrinsic_minus_GTPase: Ras_slash_GTP_minus_Ras [geometry] <=> Ras_slash_GDP_minus_Ras [geometry]
   rate = kf * Ras_slash_GTP_minus_Ras - kb * Ras_slash_GDP_minus_Ras
   with kf = 1e-16 litre second^-1, kb = 0 litre second^-1
   This is extremely slow (1e-4), but it is significant as so little GAP actually gets complexed with it that the total GTP turnover rises only by 2-3 X (see Gibbs et al, JBC 265(33) 20437-20422) and Eccleston et al JBC 268(36) 27012-27019 kf = 1e-4
5. Ras_slash_dephosph_minus_GAP: Ras_slash_GAP_star_ [geometry] <=> Ras_slash_GAP [geometry]
   rate = kf * Ras_slash_GAP_star_ - kb * Ras_slash_GAP
   with kf = 1e-13 litre second^-1, kb = 0 litre second^-1
   Assume a reasonably good rate for dephosphorylating it, 1/sec
6. Ras_slash_CaM_minus_bind_minus_GEF: Ras_slash_inact_minus_GEF [geometry] + CaM_minus_Ca4 [geometry] <=> Ras_slash_CaM_minus_GEF [geometry]
   rate = kf * Ras_slash_inact_minus_GEF * CaM_minus_Ca4 - kb * Ras_slash_CaM_minus_GEF
   with kf = 6e-11 litre^2 10^-6 mole^-1 second^-1, kb = 1e-12 litre second^-1
   We have no numbers for this. It is probably between the two extremes represented by the CaMKII phosph states, and I have used guesses based on this. kf=1e-4 kb=1 The reaction is based on Farnsworth et al Nature 376 524-527 1995
7. Ras_slash_dephosph_minus_inact_minus_GEF_star_: Ras_slash_inact_minus_GEF_star_ [geometry] <=> Ras_slash_inact_minus_GEF [geometry]
   rate = kf * Ras_slash_inact_minus_GEF_star_ - kb * Ras_slash_inact_minus_GEF
   with kf = 1e-12 litre second^-1, kb = 0 litre second^-1
8. EGFR_slash_act_EGFR: EGFR_slash_EGFR [geometry] + EGFR_slash_EGF [geometry] <=> EGFR_slash_L_dot_EGFR [geometry]
   rate = kf * EGFR_slash_EGFR * EGFR_slash_EGF - kb * EGFR_slash_L_dot_EGFR
   with kf = 4.2e-12 litre^2 10^-6 mole^-1 second^-1, kb = 2.5e-13 litre second^-1
   Affinity of EGFR for EGF is complex: depends on [EGFR]. We\'ll assume fixed [EGFR] and use exptal affinity ~20 nM (see Sherrill and Kyte Biochem 1996 35 5705-5718, Berkers et al JBC 266:2 922-927 1991, Sorokin et al JBC 269:13 9752-9759 1994). Tau =~2 min (Davis et al JBC 263:11 5373-5379 1988) or Berkers Kass = 6.2e5/M/sec, Kdiss=3.5e-4/sec. Sherrill and Kyte have Hill Coeff=1.7
9. EGFR_slash_dephosph_Shc: EGFR_slash_SHC_star_ [geometry] <=> EGFR_slash_SHC [geometry]
   rate = kf * EGFR_slash_SHC_star_ - kb * EGFR_slash_SHC
   with kf = 1.6667e-15 litre second^-1, kb = 0 litre second^-1
   Time course of decline of phosph is 20 min. Part of this is the turnoff time of the EGFR itself. Lets assume a tau of 10 min for this dephosph. It may be wildly off.
10. EGFR_slash_Internalize: EGFR_slash_L_dot_EGFR [geometry] <=> EGFR_slash_Internal_L_dot_EGFR [geometry]
   rate = kf * EGFR_slash_L_dot_EGFR - kb * EGFR_slash_Internal_L_dot_EGFR
   with kf = 2e-15 litre second^-1, kb = 3.3e-16 litre second^-1
   See Helin and Beguinot JBC 266:13 1991 pg 8363-8368. In Fig 3 they have internalization tau about 10 min, equil at about 20% EGF available. So kf = 4x kb, and 1/(kf + kb) = 600 sec so kb = 1/3K = 3.3e-4, and kf = 1.33e-3. This doesn\'t take into account the unbound receptor, so we need to push the kf up a bit, to 0.002
11. Sos_slash_Shc_bind_Sos_dot_Grb2: Sos_slash_Sos_dot_Grb2 [geometry] + EGFR_slash_SHC_star_ [geometry] <=> Shc_star__dot_Sos_dot_Grb2 [geometry]
   rate = kf * Sos_slash_Sos_dot_Grb2 * EGFR_slash_SHC_star_ - kb * Shc_star__dot_Sos_dot_Grb2
   with kf = 4.9998e-13 litre^2 10^-6 mole^-1 second^-1, kb = 1e-13 litre second^-1
   Sasaoka et al JBC 269:51 pp 32621 1994, table on pg 32623 indicates that this pathway accounts for about 50% of the GEF activation. (88% - 39%). Error is large, about 20%. Fig 1 is most useful in constraining rates. Chook et al JBC 271:48 pp 30472, 1996 say that the Kd is 0.2 uM for Shc binding to EGFR. The Kd for Grb direct binding is 0.7, so we\'ll ignore it.
12. Sos_slash_Grb2_bind_Sos_star_: Sos_slash_Sos_star_ [geometry] + Sos_slash_Grb2 [geometry] <=> Sos_slash_Sos_star__dot_Grb2 [geometry]
   rate = kf * Sos_slash_Sos_star_ * Sos_slash_Grb2 - kb * Sos_slash_Sos_star__dot_Grb2
   with kf = 2.50002e-14 litre^2 10^-6 mole^-1 second^-1, kb = 1.68e-14 litre second^-1
   Same rates as Grb2_bind_Sos: Porfiri and McCormick JBC 271:10 pp 5871 1996 show that the binding is not affected by the phosph.
13. Sos_slash_dephosph_Sos: Sos_slash_Sos_star_ [geometry] <=> Sos_slash_Sos [geometry]
   rate = kf * Sos_slash_Sos_star_ - kb * Sos_slash_Sos
   with kf = 1e-15 litre second^-1, kb = 0 litre second^-1
   The only clue I have to these rates is from the time courses of the EGF activation, which is around 1 to 5 min. The dephosph would be expected to be of the same order, perhaps a bit longer. Lets use 0.002 which is about 8 min. Sep 17: The transient activation curve matches better with kf = 0.001
14. Sos_slash_Grb2_bind_Sos: Sos_slash_Grb2 [geometry] + Sos_slash_Sos [geometry] <=> Sos_slash_Sos_dot_Grb2 [geometry]
   rate = kf * Sos_slash_Grb2 * Sos_slash_Sos - kb * Sos_slash_Sos_dot_Grb2
   with kf = 2.50002e-14 litre^2 10^-6 mole^-1 second^-1, kb = 1.68e-14 litre second^-1
   As there are 2 SH3 domains, this reaction could be 2nd order. I have a Kd of 22 uM from peptide binding (Lemmon et al JBC 269:50 pg 31653). However, Chook et al JBC 271:48 pg30472 say it is 0.4uM with purified proteins, so we believe them. They say it is 1:1 binding.
15. PKC_minus_active_slash_PKC_minus_act_minus_raf_1: MAPK_slash_craf_minus_1 [geometry] + PKC_minus_active [geometry] <=> PKC_minus_active_slash_PKC_minus_act_minus_raf_slash_PKC_minus_act_minus_raf_cplx [geometry]
   rate = k1 * MAPK_slash_craf_minus_1 * PKC_minus_active - k2 * PKC_minus_active_slash_PKC_minus_act_minus_raf_slash_PKC_minus_act_minus_raf_cplx
   with k1 = 3e-13 litre^2 10^-6 mole^-1 second^-1, k2 = 1.6e-11 litre second^-1
   Rate consts from Chen et al Biochem 32, 1032 (1993) k3 = k2 = 4 k1 = 9e-5 recalculated gives 1.666e-5, which is not very different. Looks like k3 is rate-limiting in this case: there is a huge amount of craf locked up in the enz complex. Let us assume a 10x higher Km, ie, lower affinity. k1 drops by 10x. Also changed k2 to 4x k3. Lowerd k1 to 1e-6 to balance 10X DAG sensitivity of PKC
16. PKC_minus_active_slash_PKC_minus_act_minus_raf_2: PKC_minus_active_slash_PKC_minus_act_minus_raf_slash_PKC_minus_act_minus_raf_cplx [geometry] => MAPK_slash_craf_minus_1_star_ [geometry] + PKC_minus_active [geometry]
   rate = k3 * PKC_minus_active_slash_PKC_minus_act_minus_raf_slash_PKC_minus_act_minus_raf_cplx
   with k3 = 4e-12 litre second^-1
17. PKC_minus_active_slash_PKC_minus_inact_minus_GAP_1: Ras_slash_GAP [geometry] + PKC_minus_active [geometry] <=> PKC_minus_active_slash_PKC_minus_inact_minus_GAP_slash_PKC_minus_inact_minus_GAP_cplx [geometry]
   rate = k1 * Ras_slash_GAP * PKC_minus_active - k2 * PKC_minus_active_slash_PKC_minus_inact_minus_GAP_slash_PKC_minus_inact_minus_GAP_cplx
   with k1 = 6e-12 litre^2 10^-6 mole^-1 second^-1, k2 = 1.6e-11 litre second^-1
   Rate consts copied from PCK-act-raf This reaction inactivates GAP. The idea is from the Boguski and McCormick review.
18. PKC_minus_active_slash_PKC_minus_inact_minus_GAP_2: PKC_minus_active_slash_PKC_minus_inact_minus_GAP_slash_PKC_minus_inact_minus_GAP_cplx [geometry] => Ras_slash_GAP_star_ [geometry] + PKC_minus_active [geometry]
   rate = k3 * PKC_minus_active_slash_PKC_minus_inact_minus_GAP_slash_PKC_minus_inact_minus_GAP_cplx
   with k3 = 4e-12 litre second^-1
19. PKC_minus_active_slash_PKC_minus_act_minus_GEF_1: Ras_slash_inact_minus_GEF [geometry] + PKC_minus_active [geometry] <=> PKC_minus_active_slash_PKC_minus_act_minus_GEF_slash_PKC_minus_act_minus_GEF_cplx [geometry]
   rate = k1 * Ras_slash_inact_minus_GEF * PKC_minus_active - k2 * PKC_minus_active_slash_PKC_minus_act_minus_GEF_slash_PKC_minus_act_minus_GEF_cplx
   with k1 = 6e-12 litre^2 10^-6 mole^-1 second^-1, k2 = 1.6e-11 litre second^-1
   Rate consts from PKC-act-raf. This reaction activates GEF. It can lead to at least 2X stim of ras, and a 2X stim of MAPK over and above that obtained via direct phosph of c-raf. Note that it is a push-pull reaction, and there is also a contribution through the phosphorylation and inactivation of GAPs. The original PKC-act-raf rate consts are too fast. We lower K1 by 10 X
20. PKC_minus_active_slash_PKC_minus_act_minus_GEF_2: PKC_minus_active_slash_PKC_minus_act_minus_GEF_slash_PKC_minus_act_minus_GEF_cplx [geometry] => Ras_slash_GEF_star_ [geometry] + PKC_minus_active [geometry]
   rate = k3 * PKC_minus_active_slash_PKC_minus_act_minus_GEF_slash_PKC_minus_act_minus_GEF_cplx
   with k3 = 4e-12 litre second^-1
21. MAPK_star__slash_MAPK_star__minus_feedback_1: MAPK_slash_craf_minus_1_star_ [geometry] + MAPK_star_ [geometry] <=> MAPK_star__slash_MAPK_star__minus_feedback_slash_MAPK_star__minus_feedback_cplx [geometry]
   rate = k1 * MAPK_slash_craf_minus_1_star_ * MAPK_star_ - k2 * MAPK_star__slash_MAPK_star__minus_feedback_slash_MAPK_star__minus_feedback_cplx
   with k1 = 1.95e-12 litre^2 10^-6 mole^-1 second^-1, k2 = 4e-11 litre second^-1
   Ueki et al JBC 269(22):15756-15761 show the presence of this step, but not the rate consts, which are derived from Sanghera et al JBC 265(1):52-57, 1990, see the deriv in the MAPK* notes.
22. MAPK_star__slash_MAPK_star__minus_feedback_2: MAPK_star__slash_MAPK_star__minus_feedback_slash_MAPK_star__minus_feedback_cplx [geometry] => MAPK_slash_craf_minus_1_star__star_ [geometry] + MAPK_star_ [geometry]
   rate = k3 * MAPK_star__slash_MAPK_star__minus_feedback_slash_MAPK_star__minus_feedback_cplx
   with k3 = 1e-11 litre second^-1
23. MAPK_star__slash_phosph_Sos_1: Sos_slash_Sos [geometry] + MAPK_star_ [geometry] <=> MAPK_star__slash_phosph_Sos_slash_phosph_Sos_cplx [geometry]
   rate = k1 * Sos_slash_Sos * MAPK_star_ - k2 * MAPK_star__slash_phosph_Sos_slash_phosph_Sos_cplx
   with k1 = 1.95e-11 litre^2 10^-6 mole^-1 second^-1, k2 = 4e-11 litre second^-1
   See Porfiri and McCormick JBC 271:10 pp5871 1996 for the existence of this step. We\'ll take the rates from the ones used for the phosph of Raf by MAPK. Sep 17 1997: The transient activation curve matches better with k1 up by 10 x.
24. MAPK_star__slash_phosph_Sos_2: MAPK_star__slash_phosph_Sos_slash_phosph_Sos_cplx [geometry] => Sos_slash_Sos_star_ [geometry] + MAPK_star_ [geometry]
   rate = k3 * MAPK_star__slash_phosph_Sos_slash_phosph_Sos_cplx
   with k3 = 1e-11 litre second^-1
25. MAPK_slash_MAPKK_star__slash_MAPKKtyr_1: MAPK_slash_MAPK [geometry] + MAPK_slash_MAPKK_star_ [geometry] <=> MAPK_slash_MAPKK_star__slash_MAPKKtyr_slash_MAPKKtyr_cplx [geometry]
   rate = k1 * MAPK_slash_MAPK * MAPK_slash_MAPKK_star_ - k2 * MAPK_slash_MAPKK_star__slash_MAPKKtyr_slash_MAPKKtyr_cplx
   with k1 = 1.62e-11 litre^2 10^-6 mole^-1 second^-1, k2 = 6e-13 litre second^-1
   The actual MAPKK is 2 forms from Seger et al JBC 267:20 14373(1992) Vmax = 150nmol/min/mg From Haystead et al FEBS 306(1):17-22 we get Km=46.6nM for at least one of the phosphs. Putting these together: k3=0.15/sec, scale to get k2=0.6. k1=0.75/46.6nM=2.7e-5

This is Bhalla2004_EGFR_MAPK (BioModels MODEL9085850385).

Publication: PMID 15298883 (part 1 of 2)